Pathway figure: mRNA microarray analysis (microarray cohort; n = 36 GBMs) revealed SVZ-dependent differential gene expression of key hierarchies of the Notch pathway
Paper: Spatial transcriptome analysis reveals Notch pathway-associated prognostic markers in IDH1 wild-type glioblastoma involving the subventricular zone. Christine Jungk, et al. BMC Med. 2016;14:170. PMC5080721, F4
Text mining of the figure suggests these Homo sapiens genes: JAG2, DLL3, NOTCH3, HES4, MAML3

Caption: mRNA microarray analysis (microarray cohort; n = 36 GBMs) revealed SVZ-dependent differential gene expression of key hierarchies of the Notch pathway. Results are visualized comparing group II (contacting the SVZ only) and group III (involving the cortex only) GBMs, since this grouping discriminates most precisely between GBMs with and without SVZ involvement. In group II GBMs, significant overexpression (p < 0.05; highlighted in red) was observed for DLL3 (ligand to Notch receptors), NOTCH2 (Notch transmembrane receptor), and HES4 (nuclear target gene to Notch signaling; tissue-specific transcription repressor). For PSEN2 (presenilin2) and NCSTN (nicastrin), two components of the presenilin-gamma-secretase complex that is involved in cleavage of the intracellular Notch receptor domain, and MAML3 (mastermind like transcriptional coactivator 3; amplifies Notch-induced transcription), overexpression did not reach significance (highlighted in yellow)
